Reaction catalysed:
- 2-oxo-3-(5-oxofuran-2-ylidene)propanoate + H2O = 3-maleylpyruvate + H(+)
Rhea reactions: 2-oxo-3-(5-oxofuran-2-ylidene)propanoate + H2O = 3-maleylpyruvate + H(+) (RHEA:33967)

Swiss-Prot proteins (1 in 1 organisms):
- Bradyrhizobium sp: naaC (F8QQ74)

This is EC 3.1.1.91, 2-oxo-3-(5-oxofuran-2-ylidene)propanoate lactonase.
Class: Hydrolases (EC 3.-.-.-) > Acting on ester bonds (EC 3.1.-.-) > Carboxylic ester hydrolases (EC 3.1.1.-)
Comments:
- This enzyme, characterized from the soil bacterium Bradyrhizobium sp. JS329, is involved in the pathway of 5-nitroanthranilate degradation.
